Regulon: BDP_2071 regulon
Organism: Bifidobacterium dentium Bd1
Source: RegPrecise 3
Regulator type: Transcription factor
Size: 5 genes in 2 operons
Method: comparative genomics reconstruction; positions are relative to the first gene's start codon
Biological process: Carbohydrate metabolism
Regulator family: ROK
Regulator locus tag: BDP_2071
Regulog: BDP_2071 - Bifidobacteriaceae

Regulated operons:
Operon BDP_2070-BDP_2069-BDP_2068
  Site: TTGAGTTTGACAACTGAACGCAA at -106 (score 6)
  BDP_2070: ABC transporter, sugar-binding component
  BDP_2069: ABC transporter, ATP-binding component
  BDP_2068: ABC transporter, permease component
Operon BDP_2071-BDP_2072
  Site: TTGCGTTCAGTTGTCAAACTCAA at -173 (score 6)
  BDP_2071: Transcriptional regulator, ROK family
  BDP_2072: ABC transporter, ATP-binding protein
